formononetin
Carassius auratus, Comparative Toxicogenomics Database, MeSH C007768

Formononetin results in increased activity of protein:
- ESR1 (PMID 18980245)
